A KEGG ortholog group

[Pathways]
* Virion - Bacteriophage lambda (map03258)

[Functional classification]
* KEGG Orthology (KO) > Brite Hierarchies > Viral protein families > Viral proteins
* Viral proteins > dsDNA viruses (phages) > Escherichia phage

Name of this ortholog: Enterobacteria phage terminase small subunit, DNA-packaging protein
KEGG ortholog K22014
Symbol: Nu1, Noh

[Genes in model organisms]
* Escherichia coli K-12 MG1655: nohD, nohA

[Cross-references]
* COG: COG4220

[References]
* Frackman S et al. The terminase of bacteriophage lambda. Functional domains for cosB binding and multimer assembly. J Mol Biol 183:225-38 (1985) PMID:2989542
* Kotani H et al. Site-specific dissection of E. coli chromosome by lambda terminase. Nucleic Acids Res 20:3357-60 (1992) PMID:1630906
